RPS11 (Homo sapiens): relations recorded in PhosphoSitePlus

RPS11 has its phosphorylation controlled by LRRK2 [PMID 23312004, 24725412, 25814448].